Possible Homo sapiens genes, matched automatically to the figure's text: IL10, TGFB2, NELFCD, TGFB1, IL2, TGFB3, IFNG, IL4

Caption: The role of transforming growth factor-β (TGF-β) in the differentiation pathway of CD4+regulatory T cells. Following T-cell activation where a sufficient amount of IL-2 is produced to overcome the inhibitory effects of TGF-β, the costimulatory effects of this cytokine induce the precursors of CD4+ CD25+ T cells to become contact-dependent 'professional' suppressor cells or induces CD4+ CD25- cells to produce immunosuppressive quantities of TGF-β . IFN, interferon; Tr-1, Treg 1 regulatory CD4+ cells.
Paper: The potential of human regulatory T cells generated ex vivo as a treatment for lupus and other chronic inflammatory diseases. David A Horwitz, et al. Arthritis Res. 2002;4(4):241-246. PMC128930, F2
Pathway figure: The role of transforming growth factorB (TGFB) in the differentiation pathway of CD4+regulatory T cells
